Variant: THRB mutation
KEGG variant 7068v1, Homo sapiens
Type: Loss of function
Gene: THRB  thyroid hormone receptor beta isoform a

[Variations]
  mutations; OmimVar: 190160

[Networks]
  TRH-TSH-TH signaling (nt06322)

[Diseases]
  Thyroid hormone resistance syndrome (H00249)

[References]
  Takeda K et al. Screening of nineteen unrelated families with generalized resistance to thyroid hormone for known point mutations in the thyroid hormone receptor beta gene and the detection of a new mutation. J Clin Invest 87:496-502 (1991) PMID:1991834
  Beck-Peccoz P et al. Nomenclature of thyroid hormone receptor beta gene mutations in resistance to thyroid hormone: consensus statement from the First Workshop on Thyroid Hormone Resistance, 10-11 July 1993, Cambridge, UK. Clin Endocrinol (Oxf) 40:697-700 (1994) PMID:8013151
  Gloss B et al. Altered cardiac phenotype in transgenic mice carrying the delta337 threonine thyroid hormone receptor beta mutant derived from the S family. Endocrinology 140:897-902 (1999) PMID:9927321
  Jameson JL. Mechanisms by which thyroid hormone receptor mutations cause clinical syndromes of resistance to thyroid hormone. Thyroid 4:485-92 (1994) PMID:7711514
  Dumitrescu AM and Refetoff S. Impaired Sensitivity to Thyroid Hormone: Defects of Transport, Metabolism and Action Endotext (2000)
  Singh BK and Yen PM. A clinician's guide to understanding resistance to thyroid hormone due to receptor mutations in the TRalpha and TRbeta isoforms. Clin Diabetes Endocrinol 3:8 (2017) doi:10.1186/s40842-017-0046-z
